Curated chemical-gene interactions, Comparative Toxicogenomics Database
Organism: Rattus norvegicus

The compound results in increased expression of mRNA:
- Akr1c14, Cyp1a1, Cyp1b1 (PMID 18205319)

The compound analog results in increased activity of protein:
- Ahr (PMID 25500124)

The compound binds to protein:
- Ahr (PMID 3024361)

The compound results in increased activity of protein:
- Ahr (PMID 18205319)

Compound: 5-methylbenzanthracene (MeSH C035724)
